Dehydrosqualene (cpd14865) in ModelSEED biochemistry

formula C30H48, charge 0, mass 408.0; SMILES CC(C)=CCC/C(C)=C/CC/C(C)=C/C=C\C=C(/C)CC/C=C(\C)CCC=C(C)C; InChIKey NXJJBCPAGHGVJC-LIKFLUFESA-N

Synonyms: (12Z)-dehydrosqualene; (6E,10E,12Z,14E,18E)-2,6,10,15,19,23-hexamethyltetracosa-2,6,10,12,14,18,22-heptaene; 12-cis-dehydrosqualene; 12cis-dehydrosqualene; 15-cis-4,4'-diapophytoene; 15-cis-dehydrosqualene; 4,4'-Diapophytoene

KEGG C16144; MetaCyc CPD-9906; ChEBI 62738

Formed in:
- 2 Farnesyldiphosphate => 2 PPi + Dehydrosqualene (rxn11684, EC 2.5.1.96)
- 4 FADH2 + 4,4'-Diapolycopene => 4 FAD + Dehydrosqualene (rxn16536, EC 1.3.8.2)
- FADH2 + 4,4'-Diapophytofluene => FAD + Dehydrosqualene (rxn16565, EC 1.3.8.2)
- Presqualene diphosphate <=> PPi + Dehydrosqualene (rxn16635, EC 2.5.1.96)
- 3 FADH2 + 4,4'-Diaponeurosporene => 3 FAD + Dehydrosqualene (rxn39847, EC 1.3.8.o)
- presqualene diphosphate <=> PPi + Dehydrosqualene (rxn50010)
Consumed in:
- Dehydrosqualene => Farnesyldiphosphate (rxn07467, EC 2.5.1.-)
- Dehydrosqualene => 6 H+ + 4,4'-Diaponeurosporene (rxn07468, EC 1.3.8.2)